Glycosyl-N-acylsphingosine (cpd02323) in ModelSEED biochemistry

formula C29H54NO8R, charge 0, mass 489.0; SMILES *C(=O)NC(CO[C@@H]1O[C@H](CO)C(O)[C@H](O)[C@H]1O)C(O)/C=C/CCCCCCCCCCCCCCCCC

Synonyms: a glycosyl-N-acylsphingosine

KEGG C03701; MetaCyc GLYCOSYL-N-ACYLSPHINGOSINE

Consumed in:
- H2O + Glycosyl-N-acylsphingosine <=> Ceramide + Sugar (rxn06013, EC 3.2.1.62)
- H2O + Glycosyl-N-acylsphingosine <=> Ceramides + Sugar (rxn19867, EC 3.2.1.62)
- H2O + Glycosyl-N-acylsphingosine <=> Ceramide + D-aldohexoses (rxn43709, EC 3.2.1.62)